Model of the effect of the A2AAR/NO/VEGF signaling pathway in cell migration and proliferation during preeclampsia
Impaired adenosine-mediated angiogenesis in preeclampsia: potential implications for fetal programming. Carlos Escudero, et al. Front Pharmacol. 2014;5:134. PMC4046493, F2

Model of the effect of the A2AAR/NO/VEGF signaling pathway in cell migration and proliferation during preeclampsia. Late-onset preeclampsia (A) is associated with elevated activation of A2A adenosine receptor, characterized by high (↑) eNOS activation, NO formation, and nitrotyrosine formation (Y-nitration), associated with enhancement of cell proliferation and migration. On the other hand, early-onset preeclampsia (B) is associated with a reduction (↓) in the abundance of A2A adenosine receptor, which in turn could be reduced with a decline in eNOS activation, NO formation, and Y-nitration and might explain the reduced HUVEC migration and proliferation observed in this disease. Despite this hypothesis, it is unclear (?) whether NO generated by A2A stimulation can modulate the expression or activation of VEGF or activate other signaling pathways involved in cell migration and proliferation in early-onset preeclampsia.

Text mining of the figure suggests these Homo sapiens genes: VEGFC, PGF, VEGFB, VEGFD, VEGFA, NOS3
